Reaction: N-acetyl-alpha-D-galactosamine 1-phosphate (MNXM1105799) + H2O (WATER) = N-acetyl-D-galactosamine (MNXM1105933) + phosphate (MNXM9)
Mass and charge balanced.
Compounds:
- N-acetyl-alpha-D-galactosamine 1-phosphate (MNXM1105799; chebi:61970), C8H14NO9P, charge -2, SMILES CC(=O)N[C@H]1[C@@H](OP(=O)([O-])[O-])O[C@H](CO)[C@H](O)[C@@H]1O
- H2O (WATER; mnx:WATER), H2O, charge 0, SMILES [H]O[H]
- N-acetyl-D-galactosamine (MNXM1105933; chebi:28037), C8H15NO6, charge 0, SMILES CC(=O)N[C@H]1C(O)O[C@H](CO)[C@H](O)[C@@H]1O
- phosphate (MNXM9; chebi:43474), HO4P, charge -2, SMILES [H]OP(=O)([O-])[O-]

The same reaction in each source database:
- BiGG: N-Acetyl-D-galactosamine + Phosphate = N-Acetyl-D-galactosamine 1-phosphate + H2O H2O

Names: N-acetyl-D-galactosamine 1-phosphatase (periplasm); glucose-1-phosphatase
EC numbers: 3.1.3.10 (glucose-1-phosphatase)
Source identifiers: BiGG ACGAL1PPpp
MetaNetX MNXR152748
